chromium hexavalent ion (part 1 of 8)
Homo sapiens, Comparative Toxicogenomics Database, MeSH C074702

Chromium hexavalent ion results in decreased expression of mRNA:
- AAMDC, AKAP13, AKT3, AKTIP, AOPEP, APBB2, APH1B, ARHGAP10, ARHGAP24, ARL15, ASAP2, ASF1A, ATG10, ATL1, ATP10D, ATP7A, B3GLCT, BAZ2B, BBS2, BDKRB1, BLID, BLTP1, BMP4, BRIP1, BRWD3, BTN3A2, C2, CAV2, CC2D2A, CCDC125, CCL2, CDC25B, CDK17, CENPE, CENPI, CEP15, CETN3, CHD9, CHST11, CLMN, CLMP, COL4A2, COX17, COXFA4L3, CPEB2, CPNE8, CXCL1, CXXC5, CYP1B1, DAAM1, DCBLD1, DCUN1D4, DDX60, DENND3, DGKH, DIAPH3, DMXL2, DNAJB5, DOCK10, DPH6, DYNLT1, EPSTI1, EYA2, F8A1, F8A2, F8A3, FAT1, FAT4, FBN1, FBXL2, FBXL5, FGD6, FHIP1A, FLI1, FOXP1, GAB1, GABRE, GBP1, GBP1P1, GCNT2, GFPT2, GLI3, GLIS3, GPR39, GSDME, GSTA4, H1-0, H1-3, H2AB2, H2AC17, H2AC21, H2BC14, H3C12, H4C6, HAUS7, HIVEP1, HPF1, HSPA2, ID1, IFT81, IL1R1, IL6, INF2, INSIG1, ITGB4, ITPR2, KAT2B, KATNAL1, KIFAP3, LACTB, LDLR, LNPEP, LRRC28, LRRCC1, MACROH2A2, MEDAG, MGARP, MID1, MIR23B, MIR27B, MMP16, MSMO1, MTM1, MYO9A, NAPEPLD, NDUFAF1, NEDD4, NEK1, NEK3, NFIA, NMI, NQO1, NR2C2AP, NREP, OPHN1, PDGFC, PDLIM5, PEX2, PHACTR2, PHF11, PIGF, PLCE1, PLEK2, PRICKLE2, PRIMPOL, PRUNE2, PSME3IP1, PTPRE, PTX3, RAB31 (PMID 30690063)
- RAD51, RALGPS2, RAPGEF2, RGL1, RGS4, RNF115, RNF217, ROCK2, RTKN2, RTL3, SAMD9, SAMD9L, SCAPER, SERPINA1, SERPINB9, SERTAD3, SH3D19, SIPA1L2, SKIC8, SLC25A20, SLC30A4, SLC38A4, SLC41A2, SLC46A3, SLC4A7, SMAD3, SMAD6, SNUPN, SOS2, SPG11, SQOR, SSBP2, STARD13, STX11, STXBP5, SYNC, SYT14, SYTL4, TACSTD2, TBC1D19, TBCK, TET2, THYN1, TK2, TLCD4, TLCD4-RWDD3, TLR3, TMEM14A, TMEM218, TNFAIP8, TRAPPC11, TREX2, TRIM16, TRIM16L, TSPAN15, TSPAN5, TUBA1A, UACA, UBA7, UBR1, USP25, USP9X, UTRN, WDR19, WDR7, ZNF252P, ZNF280D, ZNF32, ZNF518A, ZNF827 (PMID 30690063)
- CCNF, EPB41, H3C13, H3C8, H4C9, MRPS18B, NHLRC1, PDE4D, PDS5B, RAD50, RAD51B, RPA4, SENP7, SMC2, TP53BP1, TRADD, TRDMT1, XRCC4 (PMID 27793765)
- CAT, GPX1, PRDX3, TXN2 (PMID 29069462)
- CDK4, CDK6 (PMID 23940686)
- ADAR (PMID 31433169)
- BTD (PMID 21641978)
- CDH1 (PMID 23518002)
- EGFR (PMID 18053681)
- MIR143 (PMID 23748240)
- MIR3940 (PMID 26860703)
- MLH1 (PMID 19376149)
- OGG1 (PMID 30496737)
- PDCD4 (PMID 27323401)
- VEGFA (PMID 19403854)

Chromium hexavalent ion affects the expression of mRNA:
- ABCC5, ACADM, ADAMTS5, ADARB1, AGTR1, ANO4, ARHGAP28, ARHGEF26, ARRDC3, ATP1B1, BACE1, BMPER, C4orf46, CNKSR2, CNNM1, DENND2D, DKK1, DLD, DROSHA, EGR1, ELAVL2, ELOVL2, EMD, EPHA4, ERCC4, EXPH5, FAM110B, FAR2, GALNT1, GMPR, GPR160, GREB1L, HBEGF, HOMER1, HSPA4L, ICOSLG, IDS, IER2, IL11, IL7R, IRAK1BP1, ITGA4, ITPRIP, JUNB, KANK1, KCNMB4, KIT, LRRC7, LYPD6, M1AP, MAL2, MBOAT1, MCOLN2, MGAT5, MKX, MOCOS, MX1, NAT10, NNMT, NUBP1, OLR1, PLK2, PLS1, PMP22, PPME1, PRLR, PSG3, PTER, PTPN13, PWAR5, PWP1, RASGRP3, RNF144B, ROR2, RPL10, SCAND3, SGK1, SLC12A8, SLC27A2, SMCO4, SNAI1, SNORD116-1, SNORD116-2, SNORD64, SRI, STK40, STXBP6, TGFBI, TLE4, TMEM171, TMEM177, TMX4, TNIK, TOX, TRIM24, TRIM59, WDR4, WDR70, WNT5A, ZNF804A (PMID 30690063)
- ERBB2, ERBB3 (PMID 18053681)
- HLCS (PMID 21641978)
- HMOX1 (PMID 18924316)
- OGG1 (PMID 23050433)
- VDAC1 (PMID 23057315)

Chromium hexavalent ion results in increased expression of mRNA:
- AK4, ATF3, ATF4, CCND1, CLK3, CRYBB2, CSNK2B, CYB5D1, EIF4A1, EIF5, EPCAM, ETV5, GAL, GPX3, GTPBP6, HK2, KLF4, KLHL15, LINC02210, LY6G5B, MAP1LC3B, MAP1LC3B2, MIR1304, MRPS2, MYLIP, NFKBIB, NPIPA1, NPIPA2, NPIPA3, NPIPA8, PKD1P6-NPIPP1, POLA1, RGS2, RPL27A, RPL34, RPS20, RPS24, RPS3A, SIX4, SLC2A1, SNORA1, SNORA18, SNORA3A, SNORA3B, SNORA67, SNORA8, SNORD5, SNORD6, TAF1D, TCP1, TSR1 (PMID 30690063)
- BCL2L11, BCL9, CDKN2D, CXCR4, ENO2, FABP3, GPM6B, MAP3K7CL, MTSS1, PDE3A, PILRA, TFR2, TNFRSF25, ZBTB10 (PMID 17382205)
- CASP8, CCNT2, CDC25A, DUSP5, DUSP6, FBXL7, GADD45B, JUN, MAP3K20, PTK2B, TNFRSF10B, TP53 (PMID 27793765)
- EGFR, HIF1A, LDHA, MYC (PMID 19616015)
- KLF8, SNAI2, VIM, ZEB1 (PMID 23518002)
- NOS2, PTGS2 (PMID 25448439)
- CDKN2A (PMID 23940686)
- CXCL8 (PMID 23748240)
- ICAM1 (PMID 10983891)
- IL6 (PMID 17078813)
- IRF7 (PMID 19994902)
- MIR21 (PMID 27323401)
- SIRT3 (PMID 30715550)
- SOD1 (PMID 29069462)
- VDAC1 (PMID 22858589)

Chromium hexavalent ion results in increased expression of protein:
- CFHR2, CORO1A, CRP, DMKN, FCN2, LAMA2, LOXL3, MASP1, NBL1, PF4V1, PSMC2, PZP, SAA1, TFPI, TYMP (PMID 28596144)
- CYBA, CYBB, NCF4, NOX1, NOX3, NOX5 (PMID 21742780)
- BCL2L1, NOS2, STAT3, VEGFA (PMID 25448439)
- CAT, HMOX1, SOD1, SOD2 (PMID 20186739)
- IFNG, IL2, IL4, IL6 (PMID 19051261)
- KLF8, MMP9, SNAI2, VIM (PMID 23518002)
- LDHA, MTOR, PKM, SLC2A1 (PMID 38992767)
- MYC, NCF1, PLAUR, TCF4 (PMID 27323401)
- HIF1A, IGF1R, IRS1 (PMID 23748240)
- PINK1, PRKN, SIRT3 (PMID 30715550)
- ACLY, HK2 (PMID 32525551)
- AHR, CYP1A2 (PMID 36368423)
- AIFM1, BAX (PMID 29069462)
- BBC3, PMAIP1 (PMID 16166740)
- HAVCR1, SEMA3A (PMID 30236763)
- BCL2 (PMID 22666341)
- CCNB1 (PMID 21670593)
- HLCS (PMID 21641978)
- HMGA2 (PMID 32866567)
- HSPA5 (PMID 30416085)
- METTL3 (PMID 35201342)
- PTGS2 (PMID 22472290)
- TP53 (PMID 10788560)

Chromium hexavalent ion results in decreased expression of protein:
- ATP5F1A, BUB1B, CDC25B, CDK2, MT-CO2, NDUFS3, SDHA, UQCRC2 (PMID 22886373)
- ACTN1, IGHV3-30, MYH9, PCMT1, SHBG, SHH (PMID 28596144)
- CDH1, CTNNB1, FN1, TWIST1 (PMID 23518002)
- COX4I1, MPC1, MT-ND1 (PMID 38992767)
- PRDX3, TXN2, XIAP (PMID 29069462)
- GPX1, SOD1 (PMID 17098216)
- ADAR (PMID 31433169)
- BCL2L1 (PMID 16166740)
- BTD (PMID 21641978)
- NR3C1 (PMID 19051261)
- PDCD4 (PMID 27323401)
- TP53 (PMID 22666341)

Chromium hexavalent ion results in increased phosphorylation of protein:
- MAPK1, MAPK14, MAPK3, MAPK8, MAPK9 (PMID 17045426)
- AKT1, PTK2 (PMID 25448439)
- MTOR, RPS6KB1 (PMID 30236763)
- CHEK2 (PMID 31388677)
- EIF2AK3 (PMID 30416085)
- H2AX (PMID 25288669)
- SMC1A (PMID 16876463)

Chromium hexavalent ion results in increased activity of protein:
- FYN, LCK, MAPK8 (PMID 12902192)
- CASP2, CASP7 (PMID 15831465)
- ATR (PMID 16876463)
- CASP3 (PMID 15966574)
- CASP9 (PMID 19556603)
- CHUK (PMID 25448439)
- CTNNB1 (PMID 27323401)
- NFE2L2 (PMID 30715550)
- TP53 (PMID 10574974)

Chromium hexavalent ion affects the localization of protein:
- AIFM1, BAX, DIABLO, ENDOG (PMID 16166740)
- BRCA2, RAD51C (PMID 27449664)
- ARNT (PMID 17382205)
- BTD (PMID 24858232)
- RB1 (PMID 19377290)
- WRN (PMID 19487340)

Chromium hexavalent ion results in increased secretion of protein:
- CXCL8, IL1B, IL6, TNF (PMID 25448439)

Chromium hexavalent ion results in increased oxidation of protein:
- PRDX1, PRDX3, TXN, TXN2 (PMID 19703554)

Chromium hexavalent ion results in increased cleavage of protein:
- CASP3, CASP7 (PMID 17301063)
- PARP1 (PMID 15831465)

Chromium hexavalent ion affects the expression of protein:
- MRE11 (PMID 25173789)
- OGG1 (PMID 23050433)
- SNAI1 (PMID 23518002)

Chromium hexavalent ion results in increased expression of:
- CD80, CD86 (PMID 17026843)

Chromium hexavalent ion results in increased stability of protein:
- HIF1A (PMID 17382205)
- TP53 (PMID 31388677)

Chromium hexavalent ion results in increased mutagenesis of gene:
- HPRT1 (PMID 7508562)
- TP53 (PMID 22791815)

Chromium hexavalent ion results in decreased activity of protein:
- MTF1 (PMID 12716893)
- YES1 (PMID 12902192)

Chromium hexavalent ion affects the cleavage of protein:
- CASP3 (PMID 15831465)

Chromium hexavalent ion results in increased ubiquitination of protein:
- H2AX (PMID 25288669)

Chromium hexavalent ion results in increased degradation of protein:
- NFKBIA (PMID 25448439)

Chromium hexavalent ion results in decreased expression of:
- PDCD4 (PMID 28881718)

Chromium hexavalent ion results in increased localization of protein:
- RELA (PMID 23748240)

Chromium hexavalent ion binds to gene:
- TP53 (PMID 22791815)

Interactions in context:
- [zinc chromate results in increased abundance of chromium hexavalent ion] which results in increased expression of ABCA1 mRNA (PMID 38479592)
- [zinc chromate results in increased abundance of chromium hexavalent ion] which results in decreased expression of ABHD11 mRNA (PMID 38479592)
- [zinc chromate results in increased abundance of chromium hexavalent ion] which results in decreased expression of ABI3 mRNA (PMID 38479592)
- [zinc chromate results in increased abundance of chromium hexavalent ion] which results in increased expression of ABRAXAS2 mRNA (PMID 38479592)
- [zinc chromate results in increased abundance of chromium hexavalent ion] which results in decreased expression of ACBD7 mRNA (PMID 38479592)
- [zinc chromate results in increased abundance of chromium hexavalent ion] which results in decreased expression of ACCS mRNA (PMID 38479592)
- [zinc chromate results in increased abundance of chromium hexavalent ion] which results in increased expression of ACSL4 mRNA (PMID 38479592)
- [zinc chromate results in increased abundance of chromium hexavalent ion] which results in decreased expression of ACTA2 mRNA (PMID 38479592)
- [zinc chromate results in increased abundance of chromium hexavalent ion] which results in decreased expression of ACTC1 mRNA (PMID 38479592)
- [zinc chromate results in increased abundance of chromium hexavalent ion] which results in decreased expression of ACTG1 mRNA (PMID 38479592)
- [zinc chromate results in increased abundance of chromium hexavalent ion] which results in decreased expression of ACTG2 mRNA (PMID 38479592)
- [zinc chromate results in increased abundance of chromium hexavalent ion] which results in decreased expression of ACTR1B mRNA (PMID 38479592)
- [zinc chromate results in increased abundance of chromium hexavalent ion] which results in decreased expression of ADCK1 mRNA (PMID 38479592)
- [zinc chromate results in increased abundance of chromium hexavalent ion] which results in decreased expression of ADD2 mRNA (PMID 38479592)
- [zinc chromate results in increased abundance of chromium hexavalent ion] which results in decreased expression of ADGRB2 mRNA (PMID 38479592)
- [zinc chromate results in increased abundance of chromium hexavalent ion] which results in increased expression of ADH1B mRNA (PMID 38479592)
- [zinc chromate results in increased abundance of chromium hexavalent ion] which results in decreased expression of ADISSP mRNA (PMID 38479592)
- [zinc chromate results in increased abundance of chromium hexavalent ion] which results in increased expression of ADM mRNA (PMID 38479592)
- [zinc chromate results in increased abundance of chromium hexavalent ion] which results in decreased expression of ADORA2B mRNA (PMID 38479592)
- [zinc chromate results in increased abundance of chromium hexavalent ion] which results in increased expression of ADPRHL1 mRNA (PMID 38479592)
- [zinc chromate results in increased abundance of chromium hexavalent ion] which results in decreased expression of ADRA1D mRNA (PMID 38479592)
- [zinc chromate results in increased abundance of chromium hexavalent ion] which results in decreased expression of AGAP1 mRNA (PMID 38479592)
- [zinc chromate results in increased abundance of chromium hexavalent ion] which results in increased expression of AGAP6 mRNA (PMID 38479592)
- AHR protein affects the reaction [chromium hexavalent ion results in increased expression of CYP1A2 protein] (PMID 36368423)
- [zinc chromate results in increased abundance of chromium hexavalent ion] which results in increased expression of AK9 mRNA (PMID 38479592)
- [zinc chromate results in increased abundance of chromium hexavalent ion] which results in decreased expression of AKAP12 mRNA (PMID 38479592)
- [zinc chromate results in increased abundance of chromium hexavalent ion] which results in increased expression of AKAP6 mRNA (PMID 38479592)
- [zinc chromate results in increased abundance of chromium hexavalent ion] which results in increased expression of AKAP9 mRNA (PMID 38479592)
- [zinc chromate results in increased abundance of chromium hexavalent ion] which results in increased expression of AKR1B10 mRNA (PMID 38479592)
- [zinc chromate results in increased abundance of chromium hexavalent ion] which results in increased expression of AKR1C3 mRNA (PMID 38479592)
- AKT1 protein affects the reaction [Vanadates inhibits the reaction [chromium hexavalent ion affects the localization of CDKN1B protein]] (PMID 19377290)
- AKT1 protein affects the reaction [Vanadates inhibits the reaction [chromium hexavalent ion affects the localization of RB1 protein]] (PMID 19377290)
- AKT1 protein modified form inhibits the reaction [chromium hexavalent ion affects the localization of CDKN1B protein] (PMID 19377290)
- AKT1 protein modified form inhibits the reaction [chromium hexavalent ion affects the localization of RB1 protein] (PMID 19377290)
- chromium hexavalent ion results in decreased phosphorylation of and results in decreased activity of AKT1 protein (PMID 19377290)
- Luteolin inhibits the reaction [chromium hexavalent ion results in increased phosphorylation of AKT1 protein] (PMID 25448439)
- Vanadates inhibits the reaction [chromium hexavalent ion results in decreased phosphorylation of and results in decreased activity of AKT1 protein] (PMID 19377290)
- [zinc chromate results in increased abundance of chromium hexavalent ion] which results in decreased expression of AKT1 mRNA (PMID 38479592)
- [zinc chromate results in increased abundance of chromium hexavalent ion] which results in decreased expression of ALDH1B1 mRNA (PMID 38479592)
- [zinc chromate results in increased abundance of chromium hexavalent ion] which results in increased expression of ALG13 mRNA (PMID 38479592)
- [zinc chromate results in increased abundance of chromium hexavalent ion] which results in increased expression of AMPD3 mRNA (PMID 38479592)
- [zinc chromate results in increased abundance of chromium hexavalent ion] which results in increased expression of ANGPTL4 mRNA (PMID 38479592)
- [zinc chromate results in increased abundance of chromium hexavalent ion] which results in decreased expression of ANK2 mRNA (PMID 38479592)
- [zinc chromate results in increased abundance of chromium hexavalent ion] which results in increased expression of ANKFN1 mRNA (PMID 38479592)
- [zinc chromate results in increased abundance of chromium hexavalent ion] which results in decreased expression of ANKRD52 mRNA (PMID 38479592)
- [zinc chromate results in increased abundance of chromium hexavalent ion] which results in decreased expression of ANLN mRNA (PMID 38479592)
- [zinc chromate results in increased abundance of chromium hexavalent ion] which results in increased expression of ANXA1 mRNA (PMID 38479592)
- [zinc chromate results in increased abundance of chromium hexavalent ion] which results in decreased expression of AP5S1 mRNA (PMID 38479592)
- [zinc chromate results in increased abundance of chromium hexavalent ion] which results in decreased expression of APBA2 mRNA (PMID 38479592)
- [zinc chromate results in increased abundance of chromium hexavalent ion] which results in decreased expression of APBB1IP mRNA (PMID 38479592)
- [zinc chromate results in increased abundance of chromium hexavalent ion] which results in decreased expression of APOBEC3B mRNA (PMID 38479592)
- [zinc chromate results in increased abundance of chromium hexavalent ion] which results in increased expression of APOL6 mRNA (PMID 38479592)
- [zinc chromate results in increased abundance of chromium hexavalent ion] which results in decreased expression of ARAP3 mRNA (PMID 38479592)
- [zinc chromate results in increased abundance of chromium hexavalent ion] which results in increased expression of AREG mRNA (PMID 38479592)
- [zinc chromate results in increased abundance of chromium hexavalent ion] which results in decreased expression of ARHGAP10 mRNA (PMID 38479592)
- [zinc chromate results in increased abundance of chromium hexavalent ion] which results in decreased expression of ARHGEF40 mRNA (PMID 38479592)
- [zinc chromate results in increased abundance of chromium hexavalent ion] which results in increased expression of ARL6IP5 mRNA (PMID 38479592)
- [zinc chromate results in increased abundance of chromium hexavalent ion] which results in increased expression of ARMCX1 mRNA (PMID 38479592)
- [zinc chromate results in increased abundance of chromium hexavalent ion] which results in decreased expression of ARNT2 mRNA (PMID 38479592)
- [zinc chromate results in increased abundance of chromium hexavalent ion] which results in increased expression of ARRDC4 mRNA (PMID 38479592)
- [zinc chromate results in increased abundance of chromium hexavalent ion] which results in decreased expression of ARSI mRNA (PMID 38479592)
- [zinc chromate results in increased abundance of chromium hexavalent ion] which results in decreased expression of ASF1B mRNA (PMID 38479592)
- [zinc chromate results in increased abundance of chromium hexavalent ion] which results in increased expression of ASNS mRNA (PMID 38479592)
- [zinc chromate results in increased abundance of chromium hexavalent ion] which results in decreased expression of ASPM mRNA (PMID 38479592)
- [zinc chromate results in increased abundance of chromium hexavalent ion] which results in decreased expression of ASRGL1 mRNA (PMID 38479592)
- [zinc chromate results in increased abundance of chromium hexavalent ion] which results in decreased expression of ATAD2 mRNA (PMID 38479592)
- [zinc chromate results in increased abundance of chromium hexavalent ion] which results in decreased expression of ATAD3A mRNA (PMID 38479592)
- [zinc chromate results in increased abundance of chromium hexavalent ion] which results in increased expression of ATF3 mRNA (PMID 38479592)
- [zinc chromate results in increased abundance of chromium hexavalent ion] which results in increased expression of ATF4 mRNA (PMID 38479592)
- chromium hexavalent ion affects the phosphorylation of and affects the expression of ATM protein (PMID 25173789)
- [zinc chromate results in increased abundance of chromium hexavalent ion] which results in decreased expression of ATP10A mRNA (PMID 38479592)
- [zinc chromate results in increased abundance of chromium hexavalent ion] which results in increased expression of ATP2C2-AS1 mRNA (PMID 38479592)
- [zinc chromate results in increased abundance of chromium hexavalent ion] which results in increased expression of ATP6V1G1 mRNA (PMID 38479592)
- [zinc chromate results in increased abundance of chromium hexavalent ion] which results in decreased expression of ATP8B4 mRNA (PMID 38479592)
- ATR protein affects the reaction [chromium hexavalent ion results in increased phosphorylation of H2AX protein] (PMID 25288669)
- ATR protein affects the reaction [chromium hexavalent ion results in increased ubiquitination of H2AX protein] (PMID 25288669)
- chromium hexavalent ion promotes the reaction [ATR protein results in increased phosphorylation of SMC1A protein] (PMID 16876463)
- RAD17 protein affects the reaction [chromium hexavalent ion promotes the reaction [ATR protein results in increased phosphorylation of SMC1A protein]] (PMID 16876463)
- [zinc chromate results in increased abundance of chromium hexavalent ion] which results in decreased expression of AURKA mRNA (PMID 38479592)
- [zinc chromate results in increased abundance of chromium hexavalent ion] which results in decreased expression of AURKB mRNA (PMID 38479592)
- [zinc chromate results in increased abundance of chromium hexavalent ion] which results in decreased expression of AUTS2 mRNA (PMID 38479592)
- [zinc chromate results in increased abundance of chromium hexavalent ion] which results in increased expression of AZIN1 mRNA (PMID 38479592)
- [zinc chromate results in increased abundance of chromium hexavalent ion] which results in increased expression of B2M mRNA (PMID 38479592)
- [zinc chromate results in increased abundance of chromium hexavalent ion] which results in decreased expression of BABAM2 mRNA (PMID 38479592)
- [zinc chromate results in increased abundance of chromium hexavalent ion] which results in increased expression of BAG1 mRNA (PMID 38479592)
- [zinc chromate results in increased abundance of chromium hexavalent ion] which results in decreased expression of BATF3 mRNA (PMID 38479592)
- TP53 protein affects the reaction [chromium hexavalent ion affects the localization of BAX protein] (PMID 16166740)
- TP53 protein affects the reaction [chromium hexavalent ion results in increased expression of BBC3 protein] (PMID 16166740)
- [zinc chromate results in increased abundance of chromium hexavalent ion] which results in increased expression of BBC3 mRNA (PMID 38479592)
- BCAR1 protein affects the reaction [chromium hexavalent ion results in increased activity of MAPK8 protein] (PMID 12902192)
- [zinc chromate results in increased abundance of chromium hexavalent ion] which results in decreased expression of BCKDK mRNA (PMID 38479592)
- BCL2 protein affects the susceptibility to chromium hexavalent ion (PMID 19556603)
- Luteolin inhibits the reaction [chromium hexavalent ion results in increased expression of BCL2 protein] (PMID 25448439)
- Luteolin inhibits the reaction [chromium hexavalent ion results in increased expression of BCL2L1 protein] (PMID 25448439)
- TP53 protein affects the reaction [chromium hexavalent ion results in decreased expression of BCL2L1 protein] (PMID 16166740)
- [zinc chromate results in increased abundance of chromium hexavalent ion] which results in increased expression of BCL6 mRNA (PMID 38479592)
- [zinc chromate results in increased abundance of chromium hexavalent ion] which results in decreased expression of BDH1 mRNA (PMID 38479592)
- [zinc chromate results in increased abundance of chromium hexavalent ion] which results in increased expression of BDP1 mRNA (PMID 38479592)
- [zinc chromate results in increased abundance of chromium hexavalent ion] which results in decreased expression of BEND3 mRNA (PMID 38479592)
- [zinc chromate results in increased abundance of chromium hexavalent ion] which results in increased expression of BHLHE40 mRNA (PMID 38479592)
- [zinc chromate results in increased abundance of chromium hexavalent ion] which results in decreased expression of BIRC5 mRNA (PMID 38479592)
- [zinc chromate results in increased abundance of chromium hexavalent ion] which results in decreased expression of BLM mRNA (PMID 38479592)
- [zinc chromate results in increased abundance of chromium hexavalent ion] which results in increased expression of BLTP1 mRNA (PMID 38479592)
- [zinc chromate results in increased abundance of chromium hexavalent ion] which results in increased expression of BMF mRNA (PMID 38479592)
- [zinc chromate results in increased abundance of chromium hexavalent ion] which results in increased expression of BMS1P10 mRNA (PMID 38479592)
- [zinc chromate results in increased abundance of chromium hexavalent ion] which results in increased expression of BNIP3 mRNA (PMID 38479592)
- [zinc chromate results in increased abundance of chromium hexavalent ion] which results in decreased expression of BOK mRNA (PMID 38479592)
- [zinc chromate results in increased abundance of chromium hexavalent ion] which results in increased expression of BPGM mRNA (PMID 38479592)
- [zinc chromate results in increased abundance of chromium hexavalent ion] which results in increased expression of BRAP mRNA (PMID 38479592)
- [zinc chromate results in increased abundance of chromium hexavalent ion] which results in decreased expression of BRI3BP mRNA (PMID 38479592)
- [zinc chromate results in increased abundance of chromium hexavalent ion] which results in decreased expression of BRIP1 mRNA (PMID 38479592)
- trichostatin A inhibits the reaction [chromium hexavalent ion results in decreased expression of BTD protein] (PMID 21641978)
- [zinc chromate results in increased abundance of chromium hexavalent ion] which results in increased expression of BTG2 mRNA (PMID 38479592)
- [zinc chromate results in increased abundance of chromium hexavalent ion] which results in increased expression of BTG3 mRNA (PMID 38479592)
- [zinc chromate results in increased abundance of chromium hexavalent ion] which results in increased expression of BTN3A3 mRNA (PMID 38479592)
- chromium hexavalent ion inhibits the reaction [Nocodazole results in increased phosphorylation of BUB1 protein] (PMID 21670593)
- [zinc chromate results in increased abundance of chromium hexavalent ion] which results in decreased expression of BUB1 mRNA (PMID 38479592)
- pifithrin inhibits the reaction [TP53 protein promotes the reaction [chromium hexavalent ion results in decreased expression of BUB1B protein]] (PMID 22886373)
- TP53 protein promotes the reaction [chromium hexavalent ion results in decreased expression of BUB1B protein] (PMID 22886373)
- [zinc chromate results in increased abundance of chromium hexavalent ion] which results in decreased expression of BUB1B mRNA (PMID 38479592)
- [zinc chromate results in increased abundance of chromium hexavalent ion] which results in decreased expression of C11ORF87 mRNA (PMID 38479592)
- [zinc chromate results in increased abundance of chromium hexavalent ion] which results in decreased expression of C11ORF96 mRNA (PMID 38479592)
- [zinc chromate results in increased abundance of chromium hexavalent ion] which results in decreased expression of C19ORF48P mRNA (PMID 38479592)
- [zinc chromate results in increased abundance of chromium hexavalent ion] which results in increased expression of C1D mRNA (PMID 38479592)
- [zinc chromate results in increased abundance of chromium hexavalent ion] which results in increased expression of C1QTNF1 mRNA (PMID 38479592)
- [zinc chromate results in increased abundance of chromium hexavalent ion] which results in decreased expression of C1QTNF2 mRNA (PMID 38479592)
- [zinc chromate results in increased abundance of chromium hexavalent ion] which results in decreased expression of C1QTNF6 mRNA (PMID 38479592)
- [zinc chromate results in increased abundance of chromium hexavalent ion] which results in decreased expression of C21ORF58 mRNA (PMID 38479592)
- [zinc chromate results in increased abundance of chromium hexavalent ion] which results in increased expression of C3 mRNA (PMID 38479592)
- [zinc chromate results in increased abundance of chromium hexavalent ion] which results in decreased expression of C9ORF40 mRNA (PMID 38479592)
- [zinc chromate results in increased abundance of chromium hexavalent ion] which results in decreased expression of CACNG8 mRNA (PMID 38479592)
- [zinc chromate results in increased abundance of chromium hexavalent ion] which results in increased expression of CALHM5 mRNA (PMID 38479592)
- [zinc chromate results in increased abundance of chromium hexavalent ion] which results in increased expression of CAMK1G mRNA (PMID 38479592)
- [zinc chromate results in increased abundance of chromium hexavalent ion] which results in decreased expression of CAMK2N2 mRNA (PMID 38479592)
- [zinc chromate results in increased abundance of chromium hexavalent ion] which results in increased expression of CAMLG mRNA (PMID 38479592)
- [zinc chromate results in increased abundance of chromium hexavalent ion] which results in decreased expression of CAND2 mRNA (PMID 38479592)
- [zinc chromate results in increased abundance of chromium hexavalent ion] which results in increased expression of CARD16 mRNA (PMID 38479592)
- [zinc chromate results in increased abundance of chromium hexavalent ion] which results in increased expression of CARD6 mRNA (PMID 38479592)
